A compound

Properties
* Formula: C47H80O18
* Exact mass: 932.5345
* Mol weight: 933.13

The compound described above: Cyclofoetoside B
KEGG compound C08939

Cross-references
* CAS: 108333-83-1
* PubChem: 11131
* KNApSAcK: C00003513
* NIKKAJI: J2.767.435F
